# hsa-miR-4454
Organism: Homo sapiens
Identifier: MIMAT0018976

Regulation collected from pathway and interaction resources:
NFKB1 (Nuclear factor NF-kappa-B p105 subunit) induces transcription of hsa-miR-4454 [TransmiR; PMID 24418602]